# C-X-C chemokine receptor type 7 (atypical chemokine receptor 3)
KEGG ortholog K04304
Symbol: CXCR7, ACKR3, RDC1

[Pathways]
Cytokine-cytokine receptor interaction (map04060)
Viral protein interaction with cytokine and cytokine receptor (map04061)

[Diseases]
Oculomotor-abducens synkinesis (H02814)

[Functional classification]
KEGG Orthology (KO) > Brite Hierarchies > Protein families: signaling and cellular processes > G protein-coupled receptors
KEGG Orthology (KO) > Brite Hierarchies > Protein families: signaling and cellular processes > Cytokine receptors
G protein-coupled receptors > Rhodopsin family > Chemokine > CXC Chemokine
Cytokine receptors > Chemokine receptors > CXC Chemokine

[Genes in model organisms]
Homo sapiens (human): ACKR3
Mus musculus (house mouse): Ackr3
Rattus norvegicus (rat): Ackr3
Danio rerio (zebrafish): ackr3a, ackr3b

[Cross-references]
GO: 0016494

[References]
Yan X et al. Chemokine receptor CXCR7 mediates human endothelial progenitor cells survival, angiogenesis, but not proliferation. J Cell Biochem 113:1437-46 (2012) doi:10.1002/jcb.24015
Sreedharan SP et al. Cloning and expression of the human vasoactive intestinal peptide receptor. Proc Natl Acad Sci U S A 88:4986-90 (1991) PMID:1675791
